HCMV regulates the expression of multiple components of the NFKB signaling pathway (see Table  and Table S1 in the supplemental material for abbreviations)
Transcriptome Analysis of NF-κB- and Phosphatidylinositol 3-Kinase-Regulated Genes in Human Cytomegalovirus-Infected Monocytes . Gary Chan, et al. J Virol. 2008 Jan;82(2):1040-1046. PMC2224586, F3

HCMV regulates the expression of multiple components of the NF-κB signaling pathway (see Table and Table S1 in the supplemental material for abbreviations). Analysis of the entire data set from Table S1 in the supplemental material was done using Ingenuity Pathway Analysis software: pink/red, upregulation (P value, ≤0.05); green, downregulation (P value, ≤0.05); white, unchanged; and blue/gray, P value ≥0.05.

Automatic matches of the figure's words to Homo sapiens gene names (unchecked): BMP2, BMP4, EGF, NGF, TNF, LTA, CD40, TIRAP, LCK, RELA, RELB
